ADP-L-glycero-beta-D-manno-heptose biosynthesis in Shewanella sp. (strain MR-4)

Class: Nucleotide-sugar biosynthesis

Sub-pathway: ADP-L-glycero-beta-D-manno-heptose from D-glycero-beta-D-manno-heptose 7-phosphate
Step 1 of 4: Bifunctional protein HldE, gene hldE (Shewmr4_3086), UniProt Q0HFL0, EC 2.7.1.167, 2.7.7.70
  D-glycero-beta-D-manno-heptose 7-phosphate + ATP = D-glycero-beta-D-manno-heptose 1,7-bisphosphate + ADP + H(+) [RHEA:27473]
  D-glycero-beta-D-manno-heptose 1-phosphate + ATP + H(+) = ADP-D-glycero-beta-D-manno-heptose + diphosphate [RHEA:27465]
  Function: Catalyzes the phosphorylation of D-glycero-D-manno-heptose 7-phosphate at the C-1 position to selectively form D-glycero-beta-D-manno-heptose-1,7-bisphosphate.
  Function: Catalyzes the ADP transfer from ATP to D-glycero-beta-D-manno-heptose 1-phosphate, yielding ADP-D-glycero-beta-D-manno-heptose.
  Evidence for the pathway: by sequence model
Step 3 of 4: Bifunctional protein HldE, gene hldE (Shewmr4_3086), UniProt Q0HFL0, EC 2.7.1.167, 2.7.7.70
  D-glycero-beta-D-manno-heptose 7-phosphate + ATP = D-glycero-beta-D-manno-heptose 1,7-bisphosphate + ADP + H(+) [RHEA:27473]
  D-glycero-beta-D-manno-heptose 1-phosphate + ATP + H(+) = ADP-D-glycero-beta-D-manno-heptose + diphosphate [RHEA:27465]
  Function: Catalyzes the phosphorylation of D-glycero-D-manno-heptose 7-phosphate at the C-1 position to selectively form D-glycero-beta-D-manno-heptose-1,7-bisphosphate.
  Function: Catalyzes the ADP transfer from ATP to D-glycero-beta-D-manno-heptose 1-phosphate, yielding ADP-D-glycero-beta-D-manno-heptose.
  Evidence for the pathway: by sequence model
